Protein-tyrosine-phosphates (cpd27981) in ModelSEED biochemistry

formula C9H9NO5PR2, charge -1; SMILES *[NH2+][C@@H](Cc1ccc(OP(=O)([O-])[O-])cc1)C(*)=O

Synonyms: L-tyrosine-phosphate residue; MAP-Kinase-L-Phosphotyrosine; O(4)-phosphonato-L-tyrosine(2-) residue; a [mitogen-activated protein kinase] L-tyrosine phosphate; a [protein] tyrosine phosphate; a [protein]-L-tyrosine phosphate

MetaCyc MAP-Kinase-L-Phosphotyrosine, Protein-tyrosine-phosphates; ChEBI 82620

Formed in:
- ATP + Protein-Tyrosines <=> ADP + H+ + Protein-tyrosine-phosphates (rxn17679, EC 2.7.10.1, 2.7.10.2)
- ATP + GLYCOGENIN <=> ADP + H+ + Protein-tyrosine-phosphates (rxn46209, EC 2.7.12.2)
Consumed in:
- H2O + Protein-tyrosine-phosphates <=> Phosphate + Protein-Tyrosines (rxn20623, EC 3.1.3.48)